Reaction: H(+) + NADPH + a quinone = a quinol + NADP(+)
Mass and charge balanced.
Compounds:
- H(+) (MNXM1; mnx:PROTON), H, charge 1, SMILES [H+]
- NADPH (MNXM738702; chebi:57783), C21H26N7O17P3, charge -4, SMILES NC(=O)C1=CN([C@@H]2O[C@H](COP(=O)([O-])OP(=O)([O-])OC[C@H]3O[C@@H](N4C=NC5=C4N=CN=C5N)[C@H](OP(=O)([O-])[O-])[C@@H]3O)[C@@H](O)[C@H]2O)C=CC1
- a quinone (MNXM740099; chebi:132124), C6O2*4, charge 0, SMILES [*]C1=C([*])C(=O)C([*])=C([*])C1=O
- a quinol (MNXM56807; chebi:24646), C6H2O2*4, charge 0, SMILES [*]C1=C([*])C(O)=C([*])C([*])=C1O
- NADP(+) (MNXM5; chebi:58349), C21H25N7O17P3, charge -3, SMILES NC(=O)C1=CC=C[N+]([C@@H]2O[C@H](COP(=O)([O-])OP(=O)([O-])OC[C@H]3O[C@@H](N4C=NC5=C4N=CN=C5N)[C@H](OP(=O)([O-])[O-])[C@@H]3O)[C@@H](O)[C@H]2O)=C1

The same reaction in each source database:
- Rhea: a quinone + NADPH + H(+) = a quinol + NADP(+)

Names: NADPH dehydrogenase (quinone); NAD(P)H dehydrogenase (quinone)
EC numbers: 1.6.5.10 (NADPH dehydrogenase (quinone)); 1.6.5.2 (NAD(P)H dehydrogenase (quinone))
Source identifiers: Rhea 46164
MetaNetX MNXR168817
